Pathway figure: Spatial Analysis of Neural Cell Proteomic Profiles Following Ischemic Stroke in Mice Using High-Plex Digital Spatial Profiling
Paper: Spatial Analysis of Neural Cell Proteomic Profiles Following Ischemic Stroke in Mice Using High-Plex Digital Spatial Profiling. Jessica M. Noll, et al. Mol Neurobiol. 2022;59(12):7236-7252. PMC9616789, F10a
Candidate Homo sapiens genes, from OCR of the figure and alias matching: PTEN, ACHE, IDE, DDR1, MME, ADO, CBLIF, LPL, LCP1, ADCY1, ADCY2, ADCY3, ADCY4, ADCY5, ADCY6, ADCY7, ADCY8, ADCY9, ADCY10, LAP, ACP2, TGFB1, PICALM, LAP3, PDON2, DAPK3, ZGPAT, ZBTB7A, CREBRF, AMACR, TNFRSF1A, FADD, BPI, APP, OCA2, SLC2A1, PEA15, HSD11B2, CXXC5, CARD16, TCFL5, BACE1, APH1A, CHKA, POR, VDAC2, SLC27A4, ISYNA1, MBNL1, CASR, CXADR, PRKAR1A, SPG7, NR1I3, TRIM13, CXADRP1, CSNK2A1, CSNK2A2, CSNK2B, BAD, CAD, DFFB, ACOD1, CSE1L, CTNND1, BCAR1, TMX2-CTNND1, MDN1, NOS1, NOS2, NOS3, ARSF, PSMD4, SRSF1, SI, APC, PROC, CASP3, CUX1, CYTIP, CRTAP, EIF2B5, RTRAF, MCU, RORC, EIF2AK3, HSD17B10, AOPEP, ATR, ANTXR1, MMAB, SERPINA2, COX8A, CPOX, COX5A, COX5B, COX6C, COX7C, COX4I1, COX4I2, COX6A1, COX6A2, COX6B1, COX6B2, COX7A1, COX7A2, COX7B, COX7B2, COX8C, TNF, THEMIS, PLCL1, PRNP, NCOA6, ATP8A2, BECN1, UTP25, DDIT3, ANO1, ANO10, ANO2, ANO3, ANO4, ANO5, ANO6, ANO7, ANO8, ANO9, ERVW-4, CASP12, ALK, COMP, ATG14, PDZD11, PIK3R4, WIPF1

Caption: Alzheimer pathway regulation within core border ROI. Pathway diagram of Alzheimer disease obtained from KEGG database with color added to reflect significant protein expression level changes specific to the core border ROI (a). Protein colored based on significant (Blue = significant increase; FDR < 0.05) fold change compared to contralateral ROI. The most significant changes center around amyloid processing. An inset of the pathway region where proteins are altered after ischemia is shown (b)
